# Crabp1, cellular retinoic acid binding protein 1 (Rattus norvegicus)

Lipid-related gene in the LIPID MAPS Proteome Database (LMP012464). Gene ID 25061. UniProt P62966.

Alternate names: cellular retinoic acid-binding protein 1; CRABP-I; cellular retinoic acid binding protein I; cellular retinoic acid-binding protein I;
Map Location: 8q24
Summary: cytosolic protein that binds all-trans retinoic acid and may play a role in neurogenesis [RGD, Feb 2006]
Function: Cytosolic CRABPs may regulate the access of retinoic acid to the nuclear retinoic acid receptors.
Similarity: Belongs to the calycin superfamily. Fatty-acid binding protein (FABP) family
Subcellular Location: Cytoplasm.
Reactome pathways: Fatty acid, triacylglycerol, and ketone body metabolism; Import of palmitoyl-CoA into the mitochondrial matrix; Metabolism; Metabolism of lipids and lipoproteins; Pyruvate metabolism; Pyruvate metabolism and Citric Acid (TCA) cycle; Regulation of pyruvate dehydrogenase (PDH) complex; The citric acid (TCA) cycle and respiratory electron transport
GO function: retinal binding (IEA); retinoic acid binding (IDA); retinol binding (IEA); transporter activity (IEA)
GO component: cytosol (IDA)
Domains: Calycin; Calycin-like; Cytosolic fatty-acid binding; Lipocalin/cytosolic fatty-acid binding domain